Glycan metabolism: steps and enzymes across species

Class: Glycan metabolism. Curated in 8 organisms.

Members:
- Carbohydrate sulfotransferase 1 (EC 2.8.2.21), 3 proteins: 3'-phosphoadenylyl sulfate + keratan = adenosine 3',5'-bisphosphate + keratan 6'-sulfate.
- O-fucosyltransferase 20 (EC 2.4.1.-), 2 proteins
- Protein EMBRYO SAC DEVELOPMENT ARREST 30 (EC 2.4.1.-), 1 protein
- Protein FRIABLE 1 (EC 2.4.1.-), 1 protein
- O-fucosyltransferase 1 (EC 2.4.1.-), 1 protein
- O-fucosyltransferase 10 (EC 2.4.1.-), 1 protein
- O-fucosyltransferase 11 (EC 2.4.1.-), 1 protein
- O-fucosyltransferase 13 (EC 2.4.1.-), 1 protein
- O-fucosyltransferase 14 (EC 2.4.1.-), 1 protein
- O-fucosyltransferase 15 (EC 2.4.1.-), 1 protein
- O-fucosyltransferase 16 (EC 2.4.1.-), 1 protein
- O-fucosyltransferase 19 (EC 2.4.1.-), 1 protein
- O-fucosyltransferase 2 (EC 2.4.1.-), 1 protein
- O-fucosyltransferase 23 (EC 2.4.1.-), 1 protein
- O-fucosyltransferase 24 (EC 2.4.1.-), 1 protein
- O-fucosyltransferase 27 (EC 2.4.1.-), 1 protein
- O-fucosyltransferase 28 (EC 2.4.1.-), 1 protein
- O-fucosyltransferase 29 (EC 2.4.1.-), 1 protein
- O-fucosyltransferase 30 (EC 2.4.1.-), 1 protein
- O-fucosyltransferase 31 (EC 2.4.1.-), 1 protein
- O-fucosyltransferase 35 (EC 2.4.1.-), 1 protein
- O-fucosyltransferase 36 (EC 2.4.1.-), 1 protein
- O-fucosyltransferase 37 (EC 2.4.1.-), 1 protein
- O-fucosyltransferase 38 (EC 2.4.1.-), 1 protein
- O-fucosyltransferase 39 (EC 2.4.1.-), 1 protein
- O-fucosyltransferase 4 (EC 2.4.1.-), 1 protein
- O-fucosyltransferase 5 (EC 2.4.1.-), 1 protein
- O-fucosyltransferase 6 (EC 2.4.1.-), 1 protein
- O-fucosyltransferase 7 (EC 2.4.1.-), 1 protein
- O-fucosyltransferase 8 (EC 2.4.1.-), 1 protein
- O-fucosyltransferase 9 (EC 2.4.1.-), 1 protein
- Protein ROOT HAIR SPECIFIC 17 (EC 2.4.1.-), 1 protein
- Alpha-2,3-sialyltransferase/sialidase (EC 2.4.3.-, 2.4.3.6, 3.2.1.-), 1 protein: a beta-D-galactosyl-(1->4)-N-acetyl-beta-D-glucosaminyl derivative + CMP-N-acetyl-beta-neuraminate = an N-acetyl-alpha-neuraminyl-(2->3)-beta-D-galactosyl-(1->4)-N-acetyl-beta-D-glucosaminyl derivative + CMP + H(+); an N(4)-{beta-D-Gal-(1->4)-beta-D-GlcNAc-(1->2)-alpha-D-Man-(1->3)-[beta-D-GlcNAc-(1->4)]-[beta-D-Gal-(1->4)-beta-D-GlcNAc-(1->2)-alpha-D-Man-(1->6)]-beta-D-Man-(1->4)-beta-D-GlcNAc-(1->4)-beta-D-GlcNAc}-L-asparaginyl-[protein] + 2 CMP-N-acetyl-beta-neuraminate = an N(4)-{alpha-Neu5Ac-(2->3)-beta-D-Gal-(1->4)-beta-D-GlcNAc-(1->2)-alpha-D-Man-(1->3)-[beta-D-GlcNAc-(1->4)]-[alpha-Neu5Ac-(2->3)-beta-D-Gal-(1->4)-beta-D-GlcNAc-(1->2)-alpha-D-Man-(1->6)]-beta-D-Man-(1->4)-beta-D-GlcNAc-(1->4)-beta-D-GlcNAc}-L-asparaginyl-[protein] + 2 CMP + 2 H(+); an N(4)-{beta-D-Gal-(1->4)-beta-D-GlcNAc-(1->2)-alpha-D-Man-(1->3)-[beta-D-GlcNAc-(1->4)]-[beta-D-GlcNAc-(1->2)-alpha-D-Man-(1->6)]-beta-D-Man-(1->4)-beta-D-GlcNAc-(1->4)-beta-D-GlcNAc}-L-asparaginyl-[protein] + CMP-N-acetyl-beta-neuraminate = an N(4)-{alpha-Neu5Ac-(2->3)-beta-D-Gal-(1->4)-beta-D-GlcNAc-(1->2)-alpha-D-Man-(1->3)-[beta-D-GlcNAc-(1->4)]-[beta-D-GlcNAc-(1->2)-alpha-D-Man-(1->6)]-beta-D-Man-(1->4)-beta-D-GlcNAc-(1->4)-beta-D-GlcNAc}-L-asparaginyl-[protein] + CMP + H(+); an N(4)-{beta-D-GlcNAc-(1->2)-alpha-D-Man-(1->3)-[beta-D-GlcNAc-(1->4)]-[beta-D-Gal-(1->4)-beta-D-GlcNAc-(1->2)-alpha-D-Man-(1->6)]-beta-D-Man-(1->4)-beta-D-GlcNAc-(1->4)-beta-D-GlcNAc}-L-asparaginyl-[protein] + CMP-N-acetyl-beta-neuraminate = an N(4)-{beta-D-GlcNAc-(1->2)-alpha-D-Man-(1->3)-[beta-D-GlcNAc-(1->4)]-[alpha-Neu5Ac-(2->3)-beta-D-Gal-(1->4)-beta-D-GlcNAc-(1->2)-alpha-D-Man-(1->6)]-beta-D-Man-(1->4)-beta-D-GlcNAc-(1->4)-beta-D-GlcNAc}-L-asparaginyl-[protein] + CMP + H(+); an N(4)-{alpha-Neu5Ac-(2->6)-beta-D-Gal-(1->4)-beta-D-GlcNAc-(1->2)-alpha-D-Man-(1->3)-[beta-D-GlcNAc-(1->4)]-[beta-D-Gal-(1->4)-beta-D-GlcNAc-(1->2)-alpha-D-Man-(1->6)]-beta-D-Man-(1->4)-beta-D-GlcNAc-(1->4)-beta-D-GlcNAc}-L-asparaginyl-[protein] + CMP-N-acetyl-beta-neuraminate = an N(4)-{alpha-Neu5Ac-(2->6)-beta-D-Gal-(1->4)-beta-D-GlcNAc-(1->2)-alpha-D-Man-(1->3)-[beta-D-GlcNAc-(1->4)]-[alpha-Neu5Ac-(2->3)-beta-D-Gal-(1->4)-beta-D-GlcNAc-(1->2)-alpha-D-Man-(1->6)]-beta-D-Man-(1->4)-beta-D-GlcNAc-(1->4)-beta-D-GlcNAc}-L-asparaginyl-[protein] + CMP + H(+); an N(4)-{beta-D-Gal-(1->4)-beta-D-GlcNAc-(1->2)-alpha-D-Man-(1->3)-[beta-D-GlcNAc-(1->4)]-[alpha-Neu5Ac-(2->6)-beta-D-Gal-(1->4)-beta-D-GlcNAc-(1->2)-alpha-D-Man-(1->6)]-beta-D-Man-(1->4)-beta-D-GlcNAc-(1->4)-beta-D-GlcNAc}-L-asparaginyl-[protein] + CMP-N-acetyl-beta-neuraminate = an N(4)-{alpha-Neu5Ac-(2->3)-beta-D-Gal-(1->4)-beta-D-GlcNAc-(1->2)-alpha-D-Man-(1->3)-[beta-D-GlcNAc-(1->4)]-[alpha-Neu5Ac-(2->6)-beta-D-Gal-(1->4)-beta-D-GlcNAc-(1->2)-alpha-D-Man-(1->6)]-beta-D-Man-(1->4)-beta-D-GlcNAc-(1->4)-beta-D-GlcNAc}-L-asparaginyl-[protein] + CMP + H(+)
- Beta-1,2-xylosyltransferase RCN11 (EC 2.4.2.-), 1 protein
- Alpha-1,3-arabinosyltransferase XAT2 (EC 2.4.2.-), 1 protein
- Alpha-1,3-arabinosyltransferase XAT3 (EC 2.4.2.-), 1 protein
- Beta-1,2-xylosyltransferease XAX1 (EC 2.4.2.-), 1 protein
- Beta-1,2-xylosyltransferase XYXT1 (EC 2.4.2.-), 1 protein
- Beta-galactoside alpha2,6-sialyltransferase (EC 2.4.3.1), 1 protein: a beta-D-galactoside + CMP-N-acetyl-beta-neuraminate = an N-acetyl-alpha-neuraminyl-(2->6)-beta-D-galactosyl derivative + CMP + H(+); an N(4)-{beta-D-Gal-(1->4)-beta-D-GlcNAc-(1->2)-alpha-D-Man-(1->3)-[beta-D-GlcNAc-(1->4)]-[beta-D-Gal-(1->4)-beta-D-GlcNAc-(1->2)-alpha-D-Man-(1->6)]-beta-D-Man-(1->4)-beta-D-GlcNAc-(1->4)-beta-D-GlcNAc}-L-asparaginyl-[protein] + 2 CMP-N-acetyl-beta-neuraminate = an N(4)-{alpha-Neu5Ac-(2->6)-beta-D-Gal-(1->4)-beta-D-GlcNAc-(1->2)-alpha-D-Man-(1->3)-[beta-D-GlcNAc-(1->4)]-[alpha-Neu5Ac-(2->6)-beta-D-Gal-(1->4)-beta-D-GlcNAc-(1->2)-alpha-D-Man-(1->6)]-beta-D-Man-(1->4)-beta-D-GlcNAc-(1->4)-beta-D-GlcNAc}-L-asparaginyl-[protein] + 2 CMP + 2 H(+); an N(4)-{beta-D-Gal-(1->4)-beta-D-GlcNAc-(1->2)-alpha-D-Man-(1->3)-[beta-D-GlcNAc-(1->4)]-[beta-D-GlcNAc-(1->2)-alpha-D-Man-(1->6)]-beta-D-Man-(1->4)-beta-D-GlcNAc-(1->4)-beta-D-GlcNAc}-L-asparaginyl-[protein] + CMP-N-acetyl-beta-neuraminate = an N(4)-{alpha-Neu5Ac-(2->6)-beta-D-Gal-(1->4)-beta-D-GlcNAc-(1->2)-alpha-D-Man-(1->3)-[beta-D-GlcNAc-(1->4)]-[beta-D-GlcNAc-(1->2)-alpha-D-Man-(1->6)]-beta-D-Man-(1->4)-beta-D-GlcNAc-(1->4)-beta-D-GlcNAc}-L-asparaginyl-[protein] + CMP + H(+); an N(4)-{beta-D-GlcNAc-(1->2)-alpha-D-Man-(1->3)-[beta-D-GlcNAc-(1->4)]-[beta-D-Gal-(1->4)-beta-D-GlcNAc-(1->2)-alpha-D-Man-(1->6)]-beta-D-Man-(1->4)-beta-D-GlcNAc-(1->4)-beta-D-GlcNAc}-L-asparaginyl-[protein] + CMP-N-acetyl-beta-neuraminate = an N(4)-{beta-D-GlcNAc-(1->2)-alpha-D-Man-(1->3)-[beta-D-GlcNAc-(1->4)]-[alpha-Neu5Ac-(2->6)-beta-D-Gal-(1->4)-beta-D-GlcNAc-(1->2)-alpha-D-Man-(1->6)]-beta-D-Man-(1->4)-beta-D-GlcNAc-(1->4)-beta-D-GlcNAc}-L-asparaginyl-[protein] + CMP + H(+)
